Ras signaling in the CD4+ TCR pathway

Organism: Homo sapiens
Source: NCI-Nature Pathway Interaction Database tcrraspathway

Steps (the source gives no order; links and order are inferred where one step's product is used by another):

1.
Reaction: RAF1 → RAF1 {active, O-phospho-L-threonine at 268, O-phospho-L-serine at 621}
Takes place in: cytoplasm
Catalysed by: RAS family/GDP {active} [plasma membrane] | PKC alpha (PRKCA) {active} [plasma membrane]
Where:
  RAS family/GDP {active} = complex of RAS family, GTP
  RAS family = any of H-RAS isoform 2 (HRAS), K-RAS isoform 2A (KRAS), H-RAS isoform 1 (HRAS), K-RAS isoform 2B (KRAS), N-RAS (NRAS)
References, PMID: 1386920, 12917261
Next: step 4

2.
Reaction: BRAF → BRAF {active, O-phospho-L-threonine at 373}
Takes place in: cytoplasm
Catalysed by: RAS family/GDP {active} [plasma membrane] | PKC alpha (PRKCA) {active} [plasma membrane]
References, PMID: 1386920, 12917261
Next: step 6

3.
Reaction: RAF1 → RAF1 {active, O-phospho-L-threonine at 268, O-phospho-L-serine at 621}
Takes place in: cytoplasm
Catalysed by: PKC beta (PRKCB) {active} [plasma membrane] | RAS family/GDP {active} [plasma membrane]
References, PMID: 1386920, 12917261
Next: step 4

4.
Reaction: MEK1 (MAP2K1) → MEK1 (MAP2K1) {active, O-phospho-L-serine at 218, O-phospho-L-serine at 222}
Takes place in: cytoplasm
Catalysed by: RAF1 {active, O-phospho-L-threonine at 268, O-phospho-L-serine at 621}
References, PMID: 8394352
Next: step 8

5.
Reaction: BRAF → BRAF {active, O-phospho-L-threonine at 373}
Takes place in: cytoplasm
Catalysed by: RAS family/GDP {active} [plasma membrane] | PKC beta (PRKCB) {active} [plasma membrane]
References, PMID: 1386920, 12917261
Next: step 6

6.
Reaction: MEK1 (MAP2K1) → MEK1 (MAP2K1) {active, O-phospho-L-serine at 218, O-phospho-L-serine at 222}
Takes place in: cytoplasm
Catalysed by: BRAF {active, O-phospho-L-threonine at 373}
References, PMID: 7935374
Next: step 8

7.
Reaction: MEK1 (MAP2K1) → MEK1 (MAP2K1) {active, O-phospho-L-serine at 218, O-phospho-L-serine at 222}
Takes place in: cytoplasm
Catalysed by: COT (MAP3K8)
References, PMID: 8631303
Next: step 8

8.
Reaction: Erk1-2 → Erk1-2-active (MAPK3) {active}
Takes place in: cytoplasm
Catalysed by: MEK1 (MAP2K1) {active, O-phospho-L-serine at 218, O-phospho-L-serine at 222}
Where:
  Erk1-2 = any of Erk1 (MAPK3), Erk2 (MAPK1)
  Erk1-2-active (MAPK3) {active} = any of Erk1 (MAPK3) {active, O-phospho-L-threonine at 201, O4'-phospho-L-tyrosine at 203}, Erk2 (MAPK1) {active, O-phospho-L-threonine at 182, O4'-phospho-L-tyrosine at 184}
References, PMID: 1381507
Next: step 10, step 13, step 9

9.
Reaction: Erk1-2-active (MAPK3) {active} → Erk1-2
Takes place in: cytoplasm
Catalysed by: HePTP (PTPN7)
References, PMID: 10206983
Next: step 8

10. Transport
Reaction: Erk1-2-active (MAPK3) {active} [cytoplasm] → Erk1-2-active (MAPK3) {active} [nucleus]
References, PMID: 8394845
Next: step 11

11. Complex assembly
Reaction: Erk1-2-active (MAPK3) {active} + ELK1 → ERK1-2/ELK1 {active}
Takes place in: nucleus
Where:
  ERK1-2/ELK1 {active} = complex of Erk1-2-active (MAPK3) {active}, ELK1 {O-phospho-L-serine at 324, O-phospho-L-threonine at 336, O-phospho-L-serine at 383, O-phospho-L-serine at 389, O-phospho-L-serine at 422}
References, PMID: 8208531, 7889942
Next: step 12

12. Gene expression
Product: Fos
Takes place in: cytoplasm
Activated by: ERK1-2/ELK1 {active} [nucleus]
References, PMID: 7889942
Next: step 13

13.
Reaction: Fos → Fos {active, O-phospho-L-threonine at 232, O-phospho-L-threonine at 325, O-phospho-L-threonine at 331, O-phospho-L-serine at 374}
Takes place in: cytoplasm
Catalysed by: Erk1-2-active (MAPK3) {active}
References, PMID: 12972619
Next: step 14

14. Transport
Reaction: Fos {active, O-phospho-L-threonine at 232, O-phospho-L-threonine at 325, O-phospho-L-threonine at 331, O-phospho-L-serine at 374} [cytoplasm] → Fos {active, O-phospho-L-threonine at 232, O-phospho-L-threonine at 325, O-phospho-L-threonine at 331, O-phospho-L-serine at 374} [nucleus]
References, PMID: 2119889
Next: step 15

15.
Inputs: Fos {active, O-phospho-L-threonine at 232, O-phospho-L-threonine at 325, O-phospho-L-threonine at 331, O-phospho-L-serine at 374}
Takes place in: nucleus

Participating genes (14): BRAF, ELK1, FOS, HRAS, KRAS, MAP2K1, MAP3K8, MAPK1, MAPK3, NRAS, PRKCA, PRKCB, PTPN7, RAF1